# tetratricopeptide repeat protein 21A
KEGG ortholog K24178
Symbol: TTC21A, IFT139A

[Diseases]
Spermatogenic failure (H01282)

[Functional classification]
KEGG Orthology (KO) > Brite Hierarchies > Protein families: signaling and cellular processes > Cilium and associated proteins
Cilium and associated proteins > Motile cilia and associated proteins > Sperm associated proteins

[Genes in model organisms]
Homo sapiens (human): TTC21A
Mus musculus (house mouse): Ttc21a
Rattus norvegicus (rat): Ttc21a

[References]
Liu W et al. Bi-allelic Mutations in TTC21A Induce Asthenoteratospermia in Humans and Mice. Am J Hum Genet 104:738-748 (2019) doi:10.1016/j.ajhg.2019.02.020
